EC 2.3.1.116: flavonol-3-O-beta-glucoside O-malonyltransferase

Reaction catalysed:
- a flavonol 3-O-beta-D-glucoside + malonyl-CoA = a flavonol 3-O-(6-O-malonyl-beta-D-glucoside) + CoA
Class: Transferases (EC 2.-.-.-) > Acyltransferases (EC 2.3.-.-) > Transferring groups other than amino-acyl groups (EC 2.3.1.-)
Rhea reactions: a flavonol 3-O-beta-D-glucoside + malonyl-CoA = a flavonol 3-O-(6-O-malonyl-beta-D-glucoside) + CoA (RHEA:20085)

Swiss-Prot proteins (3 in 3 organisms):
- Arabidopsis thaliana (Mouse-ear cress): PMAT1 (Q940Z5)
- Bemisia tabaci (Sweetpotato whitefly) (Aleurodes tabaci): MAT1 (P0DUQ3)
- Nicotiana tabacum (Common tobacco): mat1 (Q589Y0)
